Pathway figure: Gene functional and Network pathway analysis of TRAP1, HSPD1, HSPB1, HSPA1L and HSPA1A
Paper: HSPA1A, HSPA1L and TRAP1 heat shock genes may be associated with prognosis in ovarian epithelial cancer. Warne Pedro De Andrade, et al. Oncol Lett. 2020 Jan;19(1):359-367. PMC6923843, F5
Text mining of the figure suggests these Homo sapiens genes: HSPD1, TRAP1, HSPA1L, HSPA1A, HSPB1

Caption: Gene functional and Network pathway analysis of TRAP1, HSPD1, HSPB1, HSPA1L and HSPA1A. The Gene functional and Network pathway analysis evaluated in silico by STRING database. The circles colors indicate the HSP functions in network. Chaperone mediated protein folding, negative regulated of oxidative stress-induced intrinsic apoptotic signaling pathway (green), MAPK signaling pathway (yellow), and spliceossoma (purple). TRAP1, TNF receptor associated protein 1; HSP, heat shock protein family.
